Reaction: D-ornithine + 2-Oxo acid = 5-amino-2-oxopentanoate + a D-alpha-amino acid
Not balanced or not checked.
Compounds:
- D-ornithine (MNXM1148; chebi:57668), C5H13N2O2, charge 1, SMILES [NH3+]CCC[C@@H]([NH3+])C(=O)[O-]
- 2-Oxo acid (MNXM730326; seedM:cpd11625), C2O3*, charge -1, SMILES [*]C(=O)C(=O)[O-]
- 5-amino-2-oxopentanoate (MNXM1714; chebi:58802), C5H9NO3, charge 0, SMILES [NH3+]CCCC(=O)C(=O)[O-]
- a D-alpha-amino acid (MNXM774; chebi:59871), C2H4NO2*, charge 0, SMILES [*][C@@H]([NH3+])C(=O)[O-]

The same reaction in each source database:
- ModelSEED: D-Ornithine + 2-Oxo acid = 2-Oxo-5-aminovalerate + D-Amino acid

Names: D-Ornithine:2-oxoglutarate aminotransferase; R02459; D-amino-acid transaminase
EC numbers: 2.6.1.21 (D-amino-acid transaminase)
Source identifiers: ModelSEED rxn06168
MetaNetX MNXR147670
